A drug

Properties:
* Component: Hydrocortisone acetate, Diphenhydramine hydrochloride, Fradiomycin sulfate

Efficacy:
* Antiallergic, Anti-inflammatory

This drug is Hydrocortisone acetate, diphenhydramine hydrochloride and fradiomycin sulfate.
KEGG drug D04806
Also called: Strong restamin cortisone (TN)

Classification:
* Therapeutic category of drugs in Japan > 2  Agents affecting individual organs > 26  Epidermides > 264  Analgesics, anti-itchings, astringents, anti-inflammatory agents > 2649  Others

Comment:
* Therapeutic category: 2649
* Product: D04806<JP>

Cross-references:
* PubChem: 17398175
